DACT1: pathway-derived functional interactions
Reactome functional interaction network. Organism: Homo sapiens.

DACT1 is functionally linked, without direction, to [same complex, shared input] DVL2.